Type: small molecule
Organism: Homo sapiens

Curated causal relations that act on it:
- BST1 (ADP-ribosyl cyclase/[this small molecule] hydrolase 2) up-regulates the quantity of [this small molecule] by chemical modification.
  Evidence (PMID 18626062; Homo sapiens): The membrane proteins CD38 and CD157 belong to an evolutionarily conserved family of enzymes that play crucial roles in human physiology. Expressed in distinct patterns in most tissues, CD38 (and CD157) cleaves NAD(+) and NADP(+), generating cyclic ADP ribose (cADPR), NAADP, and ADPR.
- CD38 (ADP-ribosyl cyclase/[this small molecule] hydrolase 1) up-regulates the quantity of [this small molecule] by chemical modification.
  Evidence (PMID 18626062; Homo sapiens): The membrane proteins CD38 and CD157 belong to an evolutionarily conserved family of enzymes that play crucial roles in human physiology. Expressed in distinct patterns in most tissues, CD38 (and CD157) cleaves NAD(+) and NADP(+), generating cyclic ADP ribose (cADPR), NAADP, and ADPR.

Regulated entity: cyclic ADP-ribose
Identifier: CHEBI:31445